RHEA:44648: phospholipid sn-1 acylhydrolase

Enzyme classification: EC 3.1.1.118, phospholipid sn-1 acylhydrolase
Equation: a 1,2-diacyl-sn-glycero-3-phosphate + H2O = a 2-acyl-sn-glycerol 3-phosphate + a fatty acid + H(+)
Participants:
- a 1,2-diacyl-sn-glycero-3-phosphate [1,2-diacyl-sn-glycerol 3-phosphate(2−)]: CHEBI:58608; formula C5H5O8PR2, charge -2; SMILES [1*]C(=O)OC[C@H](COP(=O)([O-])[O-])OC([2*])=O
- H2O [water]: CHEBI:15377; formula H2O, charge 0; SMILES O
- a 2-acyl-sn-glycerol 3-phosphate [2-acyl-sn-glycero-3-phosphate(2−)]: CHEBI:64982; formula C4H6O7PR, charge -2; SMILES *C(=O)O[C@H](CO)COP(=O)([O-])[O-]
- a fatty acid [fatty acid anion]: CHEBI:28868; formula CO2R, charge -1; SMILES *C(=O)[O-]
- H(+) [hydron]: CHEBI:15378; formula H, charge 1; SMILES [H+]
Reaction SMILES (left to right): [1*]C(=O)OC[C@H](COP(=O)([O-])[O-])OC([2*])=O.[H]O[H]>>*C(=O)O[C@H](CO)COP(=O)([O-])[O-].*C(=O)[O-].[H+]
Status: approved, chemically balanced.
Gene Ontology function: GO:0008970 glycerophospholipid phospholipase A1 activity
Cross-references: MetaCyc RXN-20541; KEGG R12796
Specific form of: a glycerophospholipid + H2O = a 2-acyl-sn-glycero-3-phospholipid + a fatty acid + H(+) (RHEA:67424)
General form of 3 reaction(s):
- a 1-acyl-2-(9Z-octadecenoyl)-sn-glycero-3-phosphate + H2O = 2-(9Z-octadecenoyl)-sn-glycero-3-phosphate + a fatty acid + H(+) (RHEA:41167)
- 1-acyl-2-hexadecenoyl-sn-glycero-3-phosphate + H2O = 2-hexadecenoyl-sn-glycero-3-phosphate + a fatty acid + H(+) (RHEA:41171)
- a 1-acyl-2-(5Z,8Z,11Z,14Z)-eicosatetraenoyl-sn-glycero-3-phosphate + H2O = 2-(5Z,8Z,11Z,14Z-eicosatetraenoyl)-sn-glycero-3-phosphate + a fatty acid + H(+) (RHEA:73975)

Enzymes curated in Swiss-Prot (3 proteins, 3 organisms):
- Bos taurus (Bovine): DDHD1, Phospholipase DDHD1 (O46606; physiological direction left-to-right; experimental; PMID:10924127, PMID:7937808, PMID:9488669)
- Homo sapiens (Human): DDHD1, Phospholipase DDHD1 (Q8NEL9; physiological direction left-to-right; experimental; PMID:20359546, PMID:22922100)
- Mus musculus (Mouse): Ddhd1, Phospholipase DDHD1 (Q80YA3; physiological direction left-to-right; experimental; PMID:30221923)

Literature: PMID:12063250, PMID:20359546, PMID:12963729, PMID:24599962
